References for The 5 TMS YgjV (YgjV) Family (TC 9.B.221)

Rodionov, D.A., M.S. Gelfand, and N. Hugouvieux-Cotte-Pattat. (2004). Comparative genomics of the KdgR regulon in Erwinia chrysanthemi 3937 and other γ-proteobacteria. Microbiology 150: 3571-3590.